PDE1 PDE2 cAMP phosphodiesterases involved in signaling
GO-CAM causal activity model. Organism: Saccharomyces cerevisiae S288C.

Activities:
1. 3',5'-cyclic-AMP phosphodiesterase activity, enabled by PDE1 [genetic interaction, mutant phenotype: PMID 2824992, PMID 6300049]
   part of: adenylate cyclase-activating G protein-coupled receptor signaling pathway [PMID 9880329]
2. 3',5'-cyclic-AMP phosphodiesterase activity, enabled by PDE2 [direct assay: PMID 3025832]
   part of: adenylate cyclase-activating G protein-coupled receptor signaling pathway [PMID 8391474]

Gene products: PDE1, PDE2